MNXR96498: Cadminum transport out via antiport

Reaction: PMF [side 1] + Cd(2+) [side 2] + K(+) [side 1] = PMF [side 2] + Cd(2+) [side 1] + K(+) [side 2]
Mass and charge balanced. Transport between compartments.

The same reaction in each source database:
- BiGG CD2t4 (Cadminum transport out via antiport): H+ [cytosol] + Potassium [cytosol] + Cadmium [extracellular] = Cadmium [cytosol] + H+ [extracellular] + Potassium [extracellular]
- BiGG CD2t4pp (Cadmium (Cd+2) transport out via proton antiport (periplasm)): H+ [cytosol] + Potassium [cytosol] + Cadmium [periplasm] = Cadmium [cytosol] + H+ [periplasm] + Potassium [periplasm]
- ModelSEED rxn05517 (cadminum transport out via antiport; CD2t4): H+ [outside] + K+ [outside] + Cd2+ [inside] = H+ [inside] + K+ [inside] + Cd2+ [outside]
- VMH CD2t6: h [extracellular] + Cadmium [cytosol] + potassium [extracellular] => h [cytosol] + Cadmium [extracellular] + potassium [cytosol]
- VMH CD2t6pp: h [periplasm] + Cadmium [cytosol] + potassium [periplasm] => h [cytosol] + Cadmium [periplasm] + potassium [cytosol]
- VMH CD2t6r: h [extracellular] + Cadmium [cytosol] + potassium [extracellular] => h [cytosol] + Cadmium [extracellular] + potassium [cytosol]
- VMH CD2t6rpp: h [periplasm] + Cadmium [cytosol] + potassium [periplasm] => h [cytosol] + Cadmium [periplasm] + potassium [cytosol]
